Reaction: diphosphate (MNXM11) + tRNA containing 6-isopentenyladenosine (MNXM741487) = dimethylallyl diphosphate (MNXM132) + tRNA adenine (MNXM740275)
Mass and charge balanced.
Compounds:
- diphosphate (MNXM11; chebi:33019), HO7P2, charge -3, SMILES [H]OP(=O)([O-])OP(=O)([O-])[O-]
- tRNA containing 6-isopentenyladenosine (MNXM741487; keggC:C04432), C25H38N5O19P3*2, charge 0, SMILES [*][C@@H]1O[C@H](COP(=O)(O)O[C@H]2[C@@H](O)[C@H](N3C=NC4=C(NCC=C(C)C)N=CN=C43)O[C@@H]2COP(=O)(O)O[C@H]2[C@@H](O)[C@H]([*])O[C@@H]2COP(=O)(O)O)[C@@H](O)[C@H]1O
- dimethylallyl diphosphate (MNXM132; chebi:57623), C5H9O7P2, charge -3, SMILES CC(C)=CCOP(=O)([O-])OP(=O)([O-])[O-]
- tRNA adenine (MNXM740275; keggC:C17324), C20H30N5O19P3*2, charge 0, SMILES [*][C@@H]1O[C@H](COP(=O)(O)O[C@H]2[C@@H](O)[C@H](N3C=NC4=C(N)N=CN=C43)O[C@@H]2COP(=O)(O)O[C@H]2[C@@H](O)[C@H]([*])O[C@@H]2COP(=O)(O)O)[C@@H](O)[C@H]1O

The same reaction in each source database:
- KEGG: Dimethylallyl diphosphate + tRNA adenine <=> Diphosphate + tRNA containing 6-isopentenyladenosine

Names: delta2-isopentenyl-diphosphate:tRNA isopentenyltransferase; tRNA dimethylallyltransferase
EC numbers: 2.5.1.75 (tRNA dimethylallyltransferase)
Source identifiers: KEGG R01122
MetaNetX MNXR147164
